MNXR185622: reaction in the MetaNetX namespace

Reaction: 4 PMF [side 1] + 4 H(+) [side 2] + 4 Cytochromes-C-Reduced [side 2] + O2 [side 1] = 4 PMF [side 2] + 4 an oxidized c-type cytochrome [side 2] + 2 H2O [side 1]
Mass and charge balanced. Transport between compartments.
Compounds:
- PMF (MNXM01; mnx:PMF), H, charge 1, SMILES [H+]
- H(+) (MNXM1; mnx:PROTON), H, charge 1, SMILES [H+]
- Cytochromes-C-Reduced (MNXM537; seedM:cpd26785), C34H32FeN4O4S2*2, charge -2, SMILES [*]SC(C)C1=C(C)C2=CC3=C(C(C)S[*])C(C)=C4C=C5C(C)=C(CCC(=O)[O-])C6=[N+]5[Fe-2]5(N2C1=CC1=C(C)C(CCC(=O)[O-])=C([CH+]6)N15)N43
- O2 (MNXM735438; chebi:15379), O2, charge 0, SMILES O=O
- an oxidized c-type cytochrome (MNXM230; metacycM:Cytochromes-C-Oxidized), C34H32FeN4O4S2*2, charge -1, SMILES [*]SC(C)C1=C(C)C2=CC3=C(C(C)S[*])C(C)=C4C=C5C(C)=C(CCC(=O)[O-])C6=[N+]5[Fe-]5(N7C(=CC1=[N+]25)C(C)=C(CCC(=O)[O-])C7=C6)N43
- H2O (WATER; mnx:WATER), H2O, charge 0, SMILES [H]O[H]
EC numbers: 1.9.3.1 (Transferred entry: 7.1.1.9)

The same reaction in each source database:
- ModelSEED rxn44249: O2 [inside] + 8 H+ [inside] + 4 Cytochromes-C-Reduced [outside] = 2 H2O [inside] + 4 H+ [outside] + 4 Cytochromes-C-Oxidized [outside]
